Malonyl-CoA biosynthesis in Lactuca sativa (Garden lettuce)

Class: Lipid metabolism

Sub-pathway: malonyl-CoA from acetyl-CoA
Step 1 of 1: Acetyl-coenzyme A carboxylase carboxyl transferase subunit beta, chloroplastic, gene accD, UniProt Q332W9, EC 2.1.3.15
  N(6)-carboxybiotinyl-L-lysyl-[protein] + acetyl-CoA = N(6)-biotinyl-L-lysyl-[protein] + malonyl-CoA [RHEA:54728]
  Cofactors: Zn(2+)
  Location: Plastid, chloroplast stroma
  Evidence for the pathway: by sequence model
